Curated chemical-gene interactions, Comparative Toxicogenomics Database
Organism: Rattus norvegicus

Effects on cell and tissue processes:
- [Cisplatin affects regulation of metabolic process] which results in decreased abundance of the compound, in Urine (PMID 31926187)

Compound: 3-hydroxyadipic acid (MeSH C045052)
